GTF3C1: innate immunity interactions
Curated in InnateDB. Organism: Homo sapiens.

- EED physically associates with GTF3C1 (physical association). anti bait coimmunoprecipitation, epithelial cell, prostate gland, PMID 24457600